OptFlux repository model iAP358: Transport across membrane
Organism: an organism that the file does not name
133 reactions.

reaction | equation | compartment | EC | gene rule | PMID
T_R_mtlF_1: mtlF | GLUCext [extracellular] + phosphoenolpyruvate [cytoplasm] → pyruvate [cytoplasm] + D-glucose 6-phosphate [cytoplasm] | several | - | - | -
T_R_pPYR_1: pPYR | pyruvate [cytoplasm] + H(+) [cytoplasm] ⇌ PYRext [extracellular] + H(+)ext [extracellular] | several | - | - | -
T_R_pMET_1: pMET | METext [extracellular] + H(+)ext [extracellular] ⇌ H(+) [cytoplasm] + L-methionine [cytoplasm] | several | - | - | -
T_R_lysP_1: lysP | LYSext [extracellular] + H(+)ext [extracellular] ⇌ L-lysine [cytoplasm] + H(+) [cytoplasm] | several | - | - | -
T_R_lysQ_1: lysQ | LYSext [extracellular] + H(+)ext [extracellular] ⇌ L-lysine [cytoplasm] + H(+) [cytoplasm] | several | - | - | -
T_R_pPHE_1: pPHE | PHEext [extracellular] + H(+)ext [extracellular] ⇌ H(+) [cytoplasm] + L-phenylalanine [cytoplasm] | several | - | - | -
T_R_pPYRO_1: pPYRO | PYROext [extracellular] + H(+)ext [extracellular] → pyrodal [cytoplasm] + H(+) [cytoplasm] | several | - | - | -
T_R_pGLUC_1: pGLUC | GLUCext [extracellular] + H(+)ext [extracellular] → H(+) [cytoplasm] + D-glucose [cytoplasm] | several | - | - | -
T_R_pPAN_1: pPAN | PANext [extracellular] + H(+)ext [extracellular] → H(+) [cytoplasm] + pantothenate [cytoplasm] | several | - | - | -
T_R_brnQ_3: brnQ | VALext [extracellular] + H(+)ext [extracellular] ⇌ L-valine [cytoplasm] + H(+) [cytoplasm] | several | - | - | -
T_R_brnQ_2: brnQ | ILEext [extracellular] + H(+)ext [extracellular] ⇌ H(+) [cytoplasm] + L-isoleucine [cytoplasm] | several | - | - | -
T_R_brnQ_1: brnQ | LEUext [extracellular] + H(+)ext [extracellular] ⇌ L-leucine [cytoplasm] + H(+) [cytoplasm] | several | - | - | -
T_R_gntP_1: gntP | GLCNext [extracellular] + H(+)ext [extracellular] ⇌ H(+) [cytoplasm] + D-gluconate [cytoplasm] | several | - | - | -
T_R_pALA_1: pALA | ALAext [extracellular] + H(+)ext [extracellular] ⇌ H(+) [cytoplasm] + L-alanine [cytoplasm] | several | - | - | -
T_R_pTHI_1: pTHI | THIext [extracellular] + H(+)ext [extracellular] → H(+) [cytoplasm] + thiamin [cytoplasm] | several | - | - | -
T_R_lacS_1: lacS | LACText [extracellular] + H(+)ext [extracellular] ⇌ H(+) [cytoplasm] + lactose [cytoplasm] | several | - | - | -
T_R_pFOL_1: pFOL | FOLext [extracellular] + H(+)ext [extracellular] → H(+) [cytoplasm] + folate [cytoplasm] | several | - | - | -
T_R_pACET_1: pACET | H(+) [cytoplasm] + acetate [cytoplasm] ⇌ H(+)ext [extracellular] + ACEText [extracellular] | several | - | - | -
T_R_pTRP_1: pTRP | TRPext [extracellular] + H(+)ext [extracellular] ⇌ L-tryptophan [cytoplasm] + H(+) [cytoplasm] | several | - | - | -
T_R_xylT_1: xylT | XYLext [extracellular] + H(+)ext [extracellular] ⇌ D-xylose [cytoplasm] + H(+) [cytoplasm] | several | - | - | -
T_R_xynT_1: xynT | XYLext [extracellular] + H(+)ext [extracellular] ⇌ D-xylose [cytoplasm] + H(+) [cytoplasm] | several | - | - | -
T_R_pHIS_1: pHIS | HISext [extracellular] + H(+)ext [extracellular] ⇌ H(+) [cytoplasm] + L-histidine [cytoplasm] | several | - | - | -
T_R_pASN_1: pASN | ASNext [extracellular] + H(+)ext [extracellular] ⇌ L-asparagine [cytoplasm] + H(+) [cytoplasm] | several | - | - | -
T_R_pSER_1: pSER | SERext [extracellular] + H(+)ext [extracellular] ⇌ H(+) [cytoplasm] + L-serine [cytoplasm] | several | - | - | -
T_R_rbsD_1: rbsD | RIBext [extracellular] + H(+)ext [extracellular] ⇌ H(+) [cytoplasm] + D-ribose [cytoplasm] | several | - | - | -
T_R_rbsC_1: rbsC | RIBext [extracellular] + H(+)ext [extracellular] ⇌ H(+) [cytoplasm] + D-ribose [cytoplasm] | several | - | - | -
T_R_pASP_1: pASP | ASPext [extracellular] + H(+)ext [extracellular] ⇌ H(+) [cytoplasm] + L-aspartate [cytoplasm] | several | - | - | -
T_R_malF_1: malF | MALText [extracellular] + H(+)ext [extracellular] ⇌ H(+) [cytoplasm] + maltose [cytoplasm] | several | - | - | -
T_R_malG_1: malG | MALText [extracellular] + H(+)ext [extracellular] ⇌ H(+) [cytoplasm] + maltose [cytoplasm] | several | - | - | -
T_R_nah_1: nah | H(+) [cytoplasm] + Na(+)ext [extracellular] ⇌ Na(+) [cytoplasm] + H(+)ext [extracellular] | several | - | - | -
T_R_pSUCR_1: pSUCR | SUCRext [extracellular] + H(+)ext [extracellular] ⇌ sucrose [cytoplasm] + H(+) [cytoplasm] | several | - | - | -
T_R_pBIOT_1: pBIOT | BIOText [extracellular] + H(+)ext [extracellular] → H(+) [cytoplasm] + biotin [cytoplasm] | several | - | - | -
T_R_pRIBF_1: pRIBF | RIBFext [extracellular] + H(+)ext [extracellular] → H(+) [cytoplasm] + riboflavin [cytoplasm] | several | - | - | -
T_R_pNICO_1: pNICO | NICOext [extracellular] + H(+)ext [extracellular] → H(+) [cytoplasm] + nicotinamide [cytoplasm] | several | - | - | -
T_R_pyrP_1: pyrP | URAext [extracellular] + H(+)ext [extracellular] ⇌ H(+) [cytoplasm] + uracil [cytoplasm] | several | - | - | -
T_R_pTHR_1: pTHR | THRext [extracellular] + H(+)ext [extracellular] ⇌ H(+) [cytoplasm] + L-threonine [cytoplasm] | several | - | - | -
T_R_dtpT_1: dtpT | DPEPext [extracellular] + H(+)ext [extracellular] → dipeptide [cytoplasm] + H(+) [cytoplasm] | several | - | - | -
T_R_dtpT_2: dtpT | TPEPext [extracellular] + H(+)ext [extracellular] → tripeptide [cytoplasm] + H(+) [cytoplasm] | several | - | - | -
T_R_pGLY_1: pGLY | GLYext [extracellular] + H(+)ext [extracellular] ⇌ H(+) [cytoplasm] + glycine [cytoplasm] | several | - | - | -
T_R_pLCTT_1: pLCTT | (S)-lactate [cytoplasm] + H(+) [cytoplasm] ⇌ LCTText [extracellular] + H(+)ext [extracellular] | several | - | - | -
T_R_pHYXN_1: pHYXN | HYXNext [extracellular] + H(+)ext [extracellular] ⇌ H(+) [cytoplasm] + hypoxanthine [cytoplasm] | several | - | - | -
T_R_pADE_1: pADE | ADEext [extracellular] + H(+)ext [extracellular] ⇌ H(+) [cytoplasm] + adenine [cytoplasm] | several | - | - | -
T_R_pGNN_1: pGNN | GNNext [extracellular] + H(+)ext [extracellular] ⇌ H(+) [cytoplasm] + guanine [cytoplasm] | several | - | - | -
T_R_pCYS_1: pCYS | CYSext [extracellular] + H(+)ext [extracellular] ⇌ H(+) [cytoplasm] + L-cysteine [cytoplasm] | several | - | - | -
T_R_maeP_1: maeP | MALAext [extracellular] + H(+)ext [extracellular] ⇌ H(+) [cytoplasm] + (S)-malate [cytoplasm] | several | - | - | -
T_R_mleP_1: mleP | MALAext [extracellular] ⇌ (S)-malate [cytoplasm] | several | - | - | -
T_R_xynT_2: xynT | XYLANext [extracellular] + H(+)ext [extracellular] ⇌ H(+) [cytoplasm] + 1,4-beta-D-xylan [cytoplasm] | several | - | - | -
T_R_pTYR_1: pTYR | TYRext [extracellular] + H(+)ext [extracellular] ⇌ L-tyrosine [cytoplasm] + H(+) [cytoplasm] | several | - | - | -
T_R_pbuX_1: pbuX | XANext [extracellular] + H(+)ext [extracellular] ⇌ H(+) [cytoplasm] + xanthine [cytoplasm] | several | - | - | -
T_R_pCYST_1: pCYST | CYSText [extracellular] + H(+)ext [extracellular] ⇌ H(+) [cytoplasm] + cytosine [cytoplasm] | several | - | - | -
T_R_uxuT_1: uxuT | GLNText [extracellular] + H(+)ext [extracellular] ⇌ D-glucoronate [cytoplasm] + H(+) [cytoplasm] | several | - | - | -
T_R_pstC_1: pstC | Piext [extracellular] + H(+)ext [extracellular] → H(+) [cytoplasm] + phosphate [cytoplasm] | several | - | - | -
T_R_pstC_2: pstC | PPiext [extracellular] + H(+)ext [extracellular] → H(+) [cytoplasm] + diphosphate [cytoplasm] | several | - | - | -
T_R_pGALC_1: pGALC | GALCext [extracellular] + H(+)ext [extracellular] ⇌ H(+) [cytoplasm] + D-galactose [cytoplasm] | several | - | - | -
T_R_mtlF_2: mtlF | MNTLext [extracellular] + phosphoenolpyruvate [cytoplasm] → pyruvate [cytoplasm] + D-mannitol 1-phosphate [cytoplasm] | several | - | - | -
T_R_potB_2: potB | ATP [cytoplasm] + PUTRext [extracellular] → putrescine [cytoplasm] + ADP [cytoplasm] + phosphate [cytoplasm] | several | - | - | -
T_R_potB_1: potB | ATP [cytoplasm] + SPRMext [extracellular] → spermidine [cytoplasm] + ADP [cytoplasm] + phosphate [cytoplasm] | several | - | - | -
ATPp_1: ATPp | ATP → ADP + phosphate | cytoplasm | - | - | -
T_R_pC140_1: pC140 | C140ext [extracellular] → myristate [cytoplasm] | several | - | - | -
T_R_pMTAL_1: pMTAL | methional [cytoplasm] → MTALext [extracellular] | several | - | - | -
T_R_celB_1: celB | CELBext [extracellular] + phosphoenolpyruvate [cytoplasm] → pyruvate [cytoplasm] + cellobiose 6-phoshate [cytoplasm] | several | - | - | -
T_R_pBDOH_1: pBDOH | (R,R)-butane-2,3-diol [cytoplasm] ⇌ BDOHext [extracellular] | several | - | - | -
T_R_choS_1: choS | ATP [cytoplasm] + CHOext [extracellular] → ADP [cytoplasm] + choline [cytoplasm] + phosphate [cytoplasm] | several | - | - | -
T_R_yleD_2: yleD | TRHLext [extracellular] + phosphoenolpyruvate [cytoplasm] → pyruvate [cytoplasm] + trehalose 6-phosphate [cytoplasm] | several | - | - | -
T_R_yleD_1: yleD | SUCRext [extracellular] + phosphoenolpyruvate [cytoplasm] → sucrose 6-phosphate [cytoplasm] + pyruvate [cytoplasm] | several | - | - | -
T_R_Opp: Opp | ATP [cytoplasm] + OPEPext [extracellular] → oligopeptide [cytoplasm] + ADP [cytoplasm] + phosphate [cytoplasm] | several | - | - | -
T_R_busAB_1: busAB | ATP [cytoplasm] + BEText [extracellular] → betaine [cytoplasm] + ADP [cytoplasm] + phosphate [cytoplasm] | several | - | - | -
T_R_pI3CA_1: pI3CA | indol-3-carboxaldehyde [cytoplasm] → I3CAext [extracellular] | several | - | - | -
T_R_gltP_1: gltP | ATP [cytoplasm] + GLUext [extracellular] → ADP [cytoplasm] + L-glutamate [cytoplasm] + phosphate [cytoplasm] | several | - | - | -
T_R_arcD2_1: arcD2 | L-ornithine [cytoplasm] + ARGext [extracellular] → ORNext [extracellular] + L-arginine [cytoplasm] | several | - | - | -
T_R_ptnC_5: ptnC | GLUMext [extracellular] + phosphoenolpyruvate [cytoplasm] → pyruvate [cytoplasm] + D-glucosamine 6-phosphate [cytoplasm] | several | - | - | -
T_R_ptnC_2: ptnC | MANNext [extracellular] + phosphoenolpyruvate [cytoplasm] → pyruvate [cytoplasm] + D-mannose 6-phosphate [cytoplasm] | several | - | - | -
T_R_ptnC_1: ptnC | GLUCext [extracellular] + phosphoenolpyruvate [cytoplasm] → pyruvate [cytoplasm] + D-glucose 6-phosphate [cytoplasm] | several | - | - | -
T_R_ptnC_4: ptnC | FRUText [extracellular] + phosphoenolpyruvate [cytoplasm] → pyruvate [cytoplasm] + D-fructose 1-phosphate [cytoplasm] | several | - | - | -
T_R_ptnC_3: ptnC | GLUMext [extracellular] + phosphoenolpyruvate [cytoplasm] → pyruvate [cytoplasm] + D-glucosamine 6-phosphate [cytoplasm] | several | - | - | -
T_R_ptcA_1: ptcA | CELBext [extracellular] + phosphoenolpyruvate [cytoplasm] → pyruvate [cytoplasm] + cellobiose 6-phoshate [cytoplasm] | several | - | - | -
T_R_glpF2_1: glpF2 | GLYCext [extracellular] ⇌ glycerol [cytoplasm] | several | - | - | -
T_R_glpF1_1: glpF1 | GLYCext [extracellular] ⇌ glycerol [cytoplasm] | several | - | - | -
T_R_pC160_1: pC160 | C160ext [extracellular] → palmitate [cytoplasm] | several | - | - | -
T_R_ptcC_1: ptcC | CELBext [extracellular] + phosphoenolpyruvate [cytoplasm] → pyruvate [cytoplasm] + cellobiose 6-phoshate [cytoplasm] | several | - | - | -
T_R_pETOH_1: pETOH | ethanol [cytoplasm] ⇌ ETOHext [extracellular] | several | - | - | -
T_R_pCO2_1: pCO2 | CO2 [cytoplasm] ⇌ CO(2)ext [extracellular] | several | - | - | -
T_R_ptnAB_4: ptnAB | FRUText [extracellular] + phosphoenolpyruvate [cytoplasm] → pyruvate [cytoplasm] + D-fructose 1-phosphate [cytoplasm] | several | - | - | -
T_R_ptnAB_3: ptnAB | GLUMext [extracellular] + phosphoenolpyruvate [cytoplasm] → pyruvate [cytoplasm] + D-glucosamine 6-phosphate [cytoplasm] | several | - | - | -
T_R_ptnAB_2: ptnAB | MANNext [extracellular] + phosphoenolpyruvate [cytoplasm] → pyruvate [cytoplasm] + D-mannose 6-phosphate [cytoplasm] | several | - | - | -
T_R_ptnAB_1: ptnAB | GLUCext [extracellular] + phosphoenolpyruvate [cytoplasm] → pyruvate [cytoplasm] + D-glucose 6-phosphate [cytoplasm] | several | - | - | -
T_R_ptnAB_5: ptnAB | GLUMext [extracellular] + phosphoenolpyruvate [cytoplasm] → pyruvate [cytoplasm] + D-glucosamine 6-phosphate [cytoplasm] | several | - | - | -
T_R_pALCTT_1: pALCTT | 2-acetolactate [cytoplasm] ⇌ ALCTText [extracellular] | several | - | - | -
T_R_pPRO_1: pPRO | L-proline [cytoplasm] ⇌ PROext [extracellular] | several | - | - | -
T_R_pMTTL_1: pMTTL | methanethiol [cytoplasm] → MTTLext [extracellular] | several | - | - | -
T_R_gadC_1: gadC | 4-aminobutanoate [cytoplasm] + GLUext [extracellular] → GABAext [extracellular] + L-glutamate [cytoplasm] | several | - | - | -
T_R_yafB_1: yafB | SLFext [extracellular] → sulfate [cytoplasm] | several | - | - | -
T_R_potC_2: potC | ATP [cytoplasm] + PUTRext [extracellular] → putrescine [cytoplasm] + ADP [cytoplasm] + phosphate [cytoplasm] | several | - | - | -
T_R_potC_1: potC | ATP [cytoplasm] + SPRMext [extracellular] → spermidine [cytoplasm] + ADP [cytoplasm] + phosphate [cytoplasm] | several | - | - | -
T_R_ptLACT_1: ptLACT | phosphoenolpyruvate [cytoplasm] + LACText [extracellular] → pyruvate [cytoplasm] + lactose 6-phosphate [cytoplasm] | several | - | - | -
T_R_mtlA_1: mtlA | GLUCext [extracellular] + phosphoenolpyruvate [cytoplasm] → pyruvate [cytoplasm] + D-glucose 6-phosphate [cytoplasm] | several | - | - | -
T_R_mtlA_2: mtlA | MNTLext [extracellular] + phosphoenolpyruvate [cytoplasm] → pyruvate [cytoplasm] + D-mannitol 1-phosphate [cytoplasm] | several | - | - | -
T_R_p3MOB_1: p3MOB | 3-methyl-2-oxobutanoate [cytoplasm] → 3MOBext [extracellular] | several | - | - | -
T_R_ptGALC_1: ptGALC | phosphoenolpyruvate [cytoplasm] + GALCext [extracellular] → pyruvate [cytoplasm] + D-galactose 6-phosphate [cytoplasm] | several | - | - | -
T_R_pC180_1: pC180 | C180ext [extracellular] → stearate [cytoplasm] | several | - | - | -
T_R_glpT_1: glpT | GLYC-3-Pext [extracellular] ⇌ glycerol 3-phosphate [cytoplasm] | several | - | - | -
T_R_gltS_2: gltS | ATP [cytoplasm] + ARGext [extracellular] → ADP [cytoplasm] + L-arginine [cytoplasm] + phosphate [cytoplasm] | several | - | - | -
T_R_pHPA_1: pHPA | 4-hydroxyphenylacetate [cytoplasm] → HPAext [extracellular] | several | - | - | -
T_R_p3MOP_1: p3MOP | 3-methyl-2-oxopentanoate [cytoplasm] → 3MOPext [extracellular] | several | - | - | -
T_R_gltS_1: gltS | ATP [cytoplasm] + GLUext [extracellular] → ADP [cytoplasm] + L-glutamate [cytoplasm] + phosphate [cytoplasm] | several | - | - | -
T_R_pI3A_1: pI3A | indol-3-acetate [cytoplasm] → I3Aext [extracellular] | several | - | - | -
T_R_pACTN_1: pACTN | 2-acetoin [cytoplasm] ⇌ ACTNext [extracellular] | several | - | - | -
T_R_ptMALT_1: ptMALT | MALText [extracellular] + phosphoenolpyruvate [cytoplasm] → pyruvate [cytoplasm] + maltose 6-phosphate [cytoplasm] | several | - | - | -
T_R_pO2_1: pO2 | O(2)ext [extracellular] ⇌ O2 [cytoplasm] | several | - | - | -
T_R_pGABA_1: pGABA | 4-aminobutanoate [cytoplasm] → GABAext [extracellular] | several | - | - | -
T_R_pI3L_1: pI3L | indol-3-lactate [cytoplasm] → I3Lext [extracellular] | several | - | - | -
T_R_amtB_1: amtB | NH(3)ext [extracellular] ⇌ NH3 [cytoplasm] | several | - | - | -
T_R_ptbA_3: ptbA | ARBText [extracellular] + phosphoenolpyruvate [cytoplasm] → pyruvate [cytoplasm] + arbutin 6-phosphate [cytoplasm] | several | - | - | -
T_R_ptbA_2: ptbA | phosphoenolpyruvate [cytoplasm] + SALCext [extracellular] → pyruvate [cytoplasm] + salicin 6-phosphate [cytoplasm] | several | - | - | -
T_R_pPACT_1: pPACT | phenylacetate [cytoplasm] → PACText [extracellular] | several | - | - | -
T_R_pPLCT_1: pPLCT | phenyllactate [cytoplasm] → PLCText [extracellular] | several | - | - | -
T_R_ptnD_1: ptnD | GLUCext [extracellular] + phosphoenolpyruvate [cytoplasm] → pyruvate [cytoplasm] + D-glucose 6-phosphate [cytoplasm] | several | - | - | -
T_R_ptnD_2: ptnD | MANNext [extracellular] + phosphoenolpyruvate [cytoplasm] → pyruvate [cytoplasm] + D-mannose 6-phosphate [cytoplasm] | several | - | - | -
T_R_ptnD_3: ptnD | GLUMext [extracellular] + phosphoenolpyruvate [cytoplasm] → pyruvate [cytoplasm] + D-glucosamine 6-phosphate [cytoplasm] | several | - | - | -
T_R_ptnD_4: ptnD | FRUText [extracellular] + phosphoenolpyruvate [cytoplasm] → pyruvate [cytoplasm] + D-fructose 1-phosphate [cytoplasm] | several | - | - | -
T_R_ptnD_5: ptnD | GLUMext [extracellular] + phosphoenolpyruvate [cytoplasm] → pyruvate [cytoplasm] + D-glucosamine 6-phosphate [cytoplasm] | several | - | - | -
T_R_fruA_1: fruA | FRUText [extracellular] + phosphoenolpyruvate [cytoplasm] → pyruvate [cytoplasm] + D-fructose 1-phosphate [cytoplasm] | several | - | - | -
T_R_ptcB_1: ptcB | CELBext [extracellular] + phosphoenolpyruvate [cytoplasm] → pyruvate [cytoplasm] + cellobiose 6-phoshate [cytoplasm] | several | - | - | -
T_R_pAALD_1: pAALD | acetaldehyde [cytoplasm] ⇌ AALDext [extracellular] | several | - | - | -
T_R_arcD1_1: arcD1 | L-ornithine [cytoplasm] + ARGext [extracellular] → ORNext [extracellular] + L-arginine [cytoplasm] | several | - | - | -
T_R_pHPL_1: pHPL | 4-hydroxyphenyllactate [cytoplasm] → HPLext [extracellular] | several | - | - | -
T_R_pFORM_1: pFORM | formate [cytoplasm] ⇌ FORMext [extracellular] | several | - | - | -
T_R_dtpP_1: dtpP | ATP [cytoplasm] + DPEPext [extracellular] → dipeptide [cytoplasm] + ADP [cytoplasm] + phosphate [cytoplasm] | several | - | - | -
T_R_dtpP_2: dtpP | ATP [cytoplasm] + TPEPext [extracellular] → ADP [cytoplasm] + tripeptide [cytoplasm] + phosphate [cytoplasm] | several | - | - | -
T_R_pDTYL_1: pDTYL | diacetyl [cytoplasm] ⇌ DTYLext [extracellular] | several | - | - | -
T_R_p4MOP_1: p4MOP | 4-methyl-2-oxopentanoate [cytoplasm] → 4MOPext [extracellular] | several | - | - | -
T_R_glnP_1: glnP | ATP [cytoplasm] + GLNext [extracellular] → ADP [cytoplasm] + L-glutamine [cytoplasm] + phosphate [cytoplasm] | several | - | - | -
T_R_pGLN: pGLN | L-glutamine [cytoplasm] → GLNext [extracellular] | several | - | - | -